Possible Homo sapiens genes, matched automatically to the figure's text: TNF, EGF, IRS1, CASP8, CASP3, MAX

Caption: (A) The original network diagram is adapted from Janes et al. and was used as a starting point to construct the FL gates. Network species whose concentration was measured by Western blot in the data-compendium are notated with a blue square (“pS” for phospho-serine, “pY” for phospho-tyrosine specific antibodies, “clv” for the cleaved form, and “pro” for the uncleaved form). Brown circles mark data compendium proteins measured by kinase assay. (B) This diagram depicts the global FL model, comprised of the 11 local FL gates with time delay and “max” functions. The network topology of the model differs from that of the original diagram.
Paper: Fuzzy Logic Analysis of Kinase Pathway Crosstalk in TNF/EGF/Insulin-Induced Signaling. Bree B. Aldridge, et al. PLoS Comput Biol. 2009 Apr;5(4):e1000340. PMC2663056, Figure 4
Pathway figure: Fuzzy Logic Analysis of Kinase Pathway Crosstalk in TNF/EGF/Insulin-Induced Signaling
